Organism: Pseudomonas aeruginosa PAO1
Location: Cytoplasmic
Specific function: binding, protein binding

Protein: hypothetical protein (PA2293)